Pathway: pyridoxal 5'-phosphate salvage
Organism: Shigella flexneri

Class: Cofactor metabolism

Sub-pathway: pyridoxal 5'-phosphate from pyridoxal
Step 1 of 1: Pyridoxine/pyridoxal/pyridoxamine kinase, gene pdxK (SF2473), UniProt Q83K78, EC 2.7.1.35
  pyridoxal + ATP = pyridoxal 5'-phosphate + ADP + H(+) [RHEA:10224]
  pyridoxine + ATP = pyridoxine 5'-phosphate + ADP + H(+) [RHEA:25108]
  pyridoxamine + ATP = pyridoxamine 5'-phosphate + ADP + H(+) [RHEA:25104]
  Cofactors: Mg(2+)
  Function: B6-vitamer kinase involved in the salvage pathway of pyridoxal 5'-phosphate (PLP). Catalyzes the phosphorylation of pyridoxine (PN), pyridoxal (PL), and pyridoxamine (PM), forming their respective 5'-phosphorylated esters, i.e. PNP, PLP and PMP.
  Evidence for the pathway: by sequence model
Step 1 of 1: Pyridoxal kinase PdxY, gene pdxY (SF1661), UniProt Q83KY1, EC 2.7.1.35
  pyridoxal + ATP = pyridoxal 5'-phosphate + ADP + H(+) [RHEA:10224]
  Cofactors: Mg(2+)
  Evidence for the pathway: by sequence model

Sub-pathway: pyridoxamine 5'-phosphate from pyridoxamine
Step 1 of 1: Pyridoxine/pyridoxal/pyridoxamine kinase, gene pdxK (SF2473), UniProt Q83K78, EC 2.7.1.35
  pyridoxal + ATP = pyridoxal 5'-phosphate + ADP + H(+) [RHEA:10224]
  pyridoxine + ATP = pyridoxine 5'-phosphate + ADP + H(+) [RHEA:25108]
  pyridoxamine + ATP = pyridoxamine 5'-phosphate + ADP + H(+) [RHEA:25104]
  Cofactors: Mg(2+)
  Evidence for the pathway: by sequence model

Sub-pathway: pyridoxal 5'-phosphate from pyridoxamine 5'-phosphate
Step 1 of 1: Pyridoxine/pyridoxamine 5'-phosphate oxidase, gene pdxH (SF1663), UniProt P0AFI8, EC 1.4.3.5
  pyridoxamine 5'-phosphate + O2 + H2O = pyridoxal 5'-phosphate + H2O2 + NH4(+) [RHEA:15817]
  pyridoxine 5'-phosphate + O2 = pyridoxal 5'-phosphate + H2O2 [RHEA:15149]
  Cofactors: FMN
  Evidence for the pathway: by sequence model

Sub-pathway: pyridoxine 5'-phosphate from pyridoxine
Step 1 of 1: Pyridoxine/pyridoxal/pyridoxamine kinase, gene pdxK (SF2473), UniProt Q83K78, EC 2.7.1.35
  pyridoxal + ATP = pyridoxal 5'-phosphate + ADP + H(+) [RHEA:10224]
  pyridoxine + ATP = pyridoxine 5'-phosphate + ADP + H(+) [RHEA:25108]
  pyridoxamine + ATP = pyridoxamine 5'-phosphate + ADP + H(+) [RHEA:25104]
  Cofactors: Mg(2+)
  Evidence for the pathway: by sequence model

Sub-pathway: pyridoxal 5'-phosphate from pyridoxine 5'-phosphate
Step 1 of 1: Pyridoxine/pyridoxamine 5'-phosphate oxidase, gene pdxH (SF1663), UniProt P0AFI8, EC 1.4.3.5
  pyridoxamine 5'-phosphate + O2 + H2O = pyridoxal 5'-phosphate + H2O2 + NH4(+) [RHEA:15817]
  pyridoxine 5'-phosphate + O2 = pyridoxal 5'-phosphate + H2O2 [RHEA:15149]
  Cofactors: FMN
  Function: Catalyzes the oxidation of either pyridoxine 5'-phosphate (PNP) or pyridoxamine 5'-phosphate (PMP) into pyridoxal 5'-phosphate (PLP).
  Evidence for the pathway: by sequence model
